Ortholog: phenylglyoxylate dehydrogenase beta subunit
KEGG ortholog K18356
Symbol: padI
EC: 1.2.1.58

Reactions catalysed
  alpha-Oxo-benzeneacetic acid + CoA + NAD+ <=> Benzoyl-CoA + CO2 + NADH + H+ (R02450)

Pathways
  Phenylalanine metabolism (map00360)
  Metabolic pathways (map01100)

Functional classification
  Enzymes > 1. Oxidoreductases > 1.2  Acting on the aldehyde or oxo group of donors > 1.2.1  With NAD+ or NADP+ as acceptor > 1.2.1.58  phenylglyoxylate dehydrogenase (acylating)
  Enzymes of 2-oxocarboxylic acid metabolism [br01601.html] > 2-Oxoacid oxidizing enzymes

Cross-references
  GO: 0047110

References
  Hirsch W et al. Phenylglyoxylate:NAD+ oxidoreductase (CoA benzoylating), a new enzyme of anaerobic phenylalanine metabolism in the denitrifying bacterium Azoarcus evansii. Eur J Biochem 251:907-15 (1998) PMID:9490067
